MIR4445 (Homo sapiens): relations recorded in Comparative Toxicogenomics Database

MIR4445 is affected by decabromodiphenyl ether [PMID 34166751]; paraquat [PMID 28619522]; sodium arsenite [PMID 28972549].